CRMPs in Sema3A signaling

Organism: Homo sapiens
Source: Reactome R-HSA-399956

CRMPs are a small family of plexinA-interacting cytosolic phosphoproteins identified as mediators of Sema3A signaling and neuronal differentiation. After Sema3A activation Plexin-A bound CRMP's undergo phosphorylation by Cdk5, GSK3beta and Fes kinases. Phosphorylation of CRMPs by these kinases blocks the ability of CRMP to bind to tubulin dimers, subsequently induces depolymerization of F-actin, and ultimately leads to growth cone collapse.
Evidence (PubMed): 17607942

Part of: Semaphorin interactions

Steps, following the curated links (steps without a link are placed after those that make their inputs):

1. Activation of Fyn
Reaction: NRP1:PlexinA1-4:FYN [plasma membrane] + Sema3A dimer [extracellular region] → Sema3A:Nrp-1:PlexinA:Fyn [plasma membrane]
PlexinA1 and A2 are constitutively bound to the src family tyrosine kinase, Fyn. Stimulation with Sema3A causes Fyn activation and leads to the recruitment of Cdk5 into the complex.
Where:
  NRP1:PlexinA1-4:FYN = complex of Plexin-A1-4:FYN, NRP1
  Plexin-A1-4:FYN = complex of Fyn, Plexin-A1-4
  Plexin-A1-4 = any of PLXNA1, PLXNA2, PLXNA3, PLXNA4
  Sema3A dimer = complex of 2 SEMA3A
  Sema3A:Nrp-1:PlexinA:Fyn = complex of NRP1:PlexinA1-4:FYN, Sema3A dimer
Leads to: step 2

2. Recruitment and activation of Cdk5
Reaction: CDK5:p35 [plasma membrane] + Sema3A:Nrp-1:PlexinA:Fyn [plasma membrane] + ATP [cytosol] → Sema3A:Nrp-1:PlexinA:Fyn:pCdk5 [plasma membrane] + ADP [cytosol]
Catalysed by: Sema3A:Nrp-1:PlexinA:Fyn [plasma membrane], protein tyrosine kinase activity (active unit: Fyn) (EC 2.7.10.2)
Cyclin-dependent kinase 5 (CDK5), a member of the serine/threonine kinase Cdk family, is complexed with p35 a neuron specific activator of Cdk5. The complex CDK5:p35 is required for neurite outgrowth and cortical lamination. CDK5:p35 complex is recruited to the growth cone by associating with active Fyn. FYN promotes the kinase activity of CDK5 by phosphorylating CDK5 on tyrosine residue 15. Activation of CDK5 by FYN via Tyr15 phosphorylation might facilitate suppression of RAC-PAK signaling downstream of PlexinA.
Where:
  CDK5:p35 = complex of CDK5, MyrG-CDK5R1(2-307)
  MyrG-CDK5R1(2-307): with N-myristoylglycine at 2
  Sema3A:Nrp-1:PlexinA:Fyn:pCdk5 = complex of NRP1:PlexinA1-4:FYN:pCdk5:p53, Sema3A dimer
  NRP1:PlexinA1-4:FYN:pCdk5:p53 = complex of PlexinA1-4:FYN:pCdk5:p35, NRP1
  PlexinA1-4:FYN:pCdk5:p35 = complex of Fyn:pCdk5:p35, Plexin-A1-4
  Fyn:pCdk5:p35 = complex of Fyn, pCdk5:p35
  pCdk5:p35 = complex of p-Y15-CDK5, MyrG-CDK5R1(2-307)
  p-Y15-CDK5: with O4'-phospho-L-tyrosine at 15
Leads to: step 3

3. Phosphorylation of CRMPs by Cdk5
Reaction: Sema3A:Nrp-1:PlexinA:Fyn:pCdk5 [plasma membrane] + 4 ATP [cytosol] + CRMP's tetramers [cytosol] → 4 ADP [cytosol] + Sema3A:Nrp-1:PlexinA:Fyn:Cdk5:pCRMP's [plasma membrane]
Catalysed by: Sema3A:Nrp-1:PlexinA:Fyn:pCdk5 [plasma membrane], protein serine/threonine kinase activity (active unit: p-Y15-CDK5) (EC 2.7.11.-)
Cdk5:p35 complex is associated with Plexin-A through the actived form of Fyn. CRMPs are the downstream substrates for Cdk5. Cdk5 phosphorylates serine 522 of CRMPs. Phosphorylation of CRMPs mediates the Sema3A induced growth cone collapse.
Collapsin response mediator proteins (CRMPs) are five homologous cytosolic phosphoproteins (CRMP1–5) involved in neuronal differentiation and axonal guidance. These members oligomerize and exist as tetramers.
Where:
  CRMP's tetramers = complex of 4 CRMP's 1-5
  CRMP's 1-5 = any of CRMP1, DPYSL2, DPYSL3, DPYSL4, DPYSL5
  Sema3A:Nrp-1:PlexinA:Fyn:Cdk5:pCRMP's = complex of NRP1:PlexinA1-4:FYN:Cdk5:p53:p-CRMP tetramers, Sema3A dimer
  NRP1:PlexinA1-4:FYN:Cdk5:p53:p-CRMP tetramers = complex of PlexinA1-4:FYN:Cdk5:p35:p-CRMP tetramers, NRP1
  PlexinA1-4:FYN:Cdk5:p35:p-CRMP tetramers = complex of p-CRMP tetramers, Fyn:pCdk5:p35, Plexin-A1-4
  p-CRMP tetramers = complex of 4 Cdk5 phosphorylated CRMP1-5
  Cdk5 phosphorylated CRMP1-5 = any of p-S522-CRMP1, p-S522-DPYSL2, p-S544-DPYSL4, p-S522-DPYSL3, p-S534-DPYSL5
  p-S522-CRMP1: with O-phospho-L-serine at 522
  p-S522-DPYSL2: with O-phospho-L-serine at 522
  p-S544-DPYSL4: with O-phospho-L-serine at 544
  p-S522-DPYSL3: with O-phospho-L-serine at 522
  p-S534-DPYSL5: with O-phospho-L-serine at 534
Evidence (PubMed): 12372285, 17607942, 14685275
Leads to: step 4

4. Phosphorylation of CRMPs by GSK3beta
Reaction: Sema3A:Nrp-1:PlexinA:Fyn:Cdk5:pCRMP's [plasma membrane] + 9 ATP [cytosol] → Sema3A:Nrp-1:PlexinA:Fyn:Cdk5:pCRMP's [plasma membrane] + 9 ADP [cytosol]
Catalysed by: GSK3B [cytosol], protein serine/threonine kinase activity (EC 2.7.11.-)
The phosphorylation of CRMPs at Ser522 allows the subsequent phosphorylation of CRMP1, CRMP2 and CRMP4 at Ser518, Thr509, and Thr514 mediated by serine/threonine kinase GSK3beta. Phosphorylation of CRMP by GSK3beta results in decreased CRMP affinity for beta-tubulin and changes in microtubule dynamics.
Evidence (PubMed): 15652488, 15676027, 17607942

5. Tyrosine phosphorylation of CRMPs by Fes
Reaction: 5 ATP [cytosol] + Sema3A:NRP-1:pPlexin-A:Fyn:Fes [plasma membrane] + CRMP's tetramers [cytosol] → Sema3A:NP-1:Plexin-A:Fes:CRMP [plasma membrane] + 5 ADP [cytosol]
Catalysed by: FES [cytosol], protein tyrosine kinase activity (EC 2.7.10.2)
Fes bound to Plexin-A is able to phosphorylate all five forms of CRMP, though neither specific sites nor the consequence of tyrosine phosphorylation in CRMP's have yet been investigated directly.
Where:
  Sema3A:NRP-1:pPlexin-A:Fyn:Fes = complex of Sema3A:NRP-1:pPlexin-A:fyn, FES
  Sema3A:NRP-1:pPlexin-A:fyn = complex of NRP1:p-Plexin-A1-4:FYN, Sema3A dimer
  NRP1:p-Plexin-A1-4:FYN = complex of p-Plexin-A1-4, Fyn, NRP1
  p-Plexin-A1-4 = any of p-Y-PLXNA1, p-Y-PLXNA2, p-Y-PLXNA3, p-Y-PLXNA4
  p-Y-PLXNA1: with O4'-phospho-L-tyrosine
  p-Y-PLXNA2: with O4'-phospho-L-tyrosine
  p-Y-PLXNA3: with O4'-phospho-L-tyrosine
  p-Y-PLXNA4: with O4'-phospho-L-tyrosine
  Sema3A:NP-1:Plexin-A:Fes:CRMP = complex of pCRMP's tertramers (Y499), Sema3A:NRP-1:pPlexin-A:Fyn:Fes
  pCRMP's tertramers (Y499) = complex of 4 Fes phosphorylated CRMP's 1-5
  Fes phosphorylated CRMP's 1-5 = any of p-Y-CRMP1, p-Y-DPYSL2, p-Y-DPYSL4, p-Y-DPYSL3, p-Y-DPYSL5
  p-Y-CRMP1: with O4'-phospho-L-tyrosine
  p-Y-DPYSL2: with O4'-phospho-L-tyrosine
  p-Y-DPYSL4: with O4'-phospho-L-tyrosine
  p-Y-DPYSL3: with O4'-phospho-L-tyrosine
  p-Y-DPYSL5: with O4'-phospho-L-tyrosine
Evidence (PubMed): 17607944, 17607942, 12093729

Members (16): CDK5, CDK5R1, CRMP1, DPYSL2, DPYSL3, DPYSL4, DPYSL5, FES, FYN, GSK3B, NRP1, PLXNA1, PLXNA2, PLXNA3, PLXNA4, SEMA3A